ModelSEED biochemistry: EC 3.2.1 (part 5 of 6)

843 reactions.

rxn17892 | 1,4-beta-D-mannan mannobiohydrolase | H2O + Mannan <=> mannobiose | EC 3.2.1.100; MetaCyc 3.2.1.100-RXN; also called 4-beta-D-mannan mannobiohydrolase; exo-1,4-beta-mannobiohydrolase; exo-beta-mannanase; mannan 1,4-mannobiosidase; not balanced as written (MI:C:-12/H:-20/O:-11/R:-2)
rxn47007 | unnamed reaction | H2O + Mannan <=> 2 mannobiose | EC 3.2.1.100; MetaCyc 3.2.1.100-RXN; not balanced as written (MI:H:2/R:-2)
rxn17893 | exo-1,6-beta-mannanase | H2O + 16-alpha-D-Mannosyloligosaccharides <=> alpha-D-Mannose + alpha1,6-D mannobiose | EC 3.2.1.101; MetaCyc 3.2.1.101-RXN; also called 1,6-alpha-D-mannan mannanohydrolase; 6-alpha-D-mannan mannanohydrolase; endo-1,6-beta-mannanase; endo-alpha-1->6-D-mannanase; not balanced as written (MI:C:-6/H:-9/O:-5/R:-1)
rxn46823 | unnamed reaction | H2O + Unbranched-1-6-Mannan <=> 2 16-alpha-D-Mannosyloligosaccharides | EC 3.2.1.101; MetaCyc 3.2.1.101-RXN; not balanced as written (MI:C:24/H:40/O:20)
rxn17894 | endo-beta-galactosidase | H2O + Blood-Group-SubstanceA <=> Oligosaccharides | EC 3.2.1.102; MetaCyc 3.2.1.102-RXN; also called blood-group-substance 1,4-beta-D-galactanohydrolase; blood-group-substance 4-beta-D-galactanohydrolase; blood-group-substance endo-1,4-beta-galactosidase; not balanced as written (CPDFORMERROR)
rxn23234 | endo-beta-galactosidase | H2O + Blood-Group-Substance-B <=> Oligosaccharides | EC 3.2.1.102; MetaCyc RXN-12899; also called blood-group-substance 1,4-beta-D-galactanohydrolase; blood-group-substance 4-beta-D-galactanohydrolase; blood-group-substance endo-1,4-beta-galactosidase; not balanced as written (CPDFORMERROR)
rxn42204 | unnamed reaction | H2O + Galactosyl-fucosyl-galactosyl-R <=> Alcohols + alpha-D-galactosyl-(1->3)-[alpha-L-fucosyl(1->2)]-D-galactose | EC 3.2.1.102; MetaCyc RXN-12899
rxn17895 | keratanase | H2O + KERATAN-6-SULFATE <=> Oligosaccharides | EC 3.2.1.103; MetaCyc 3.2.1.103-RXN; also called endo-beta-galactosidase; keratan sulfate endogalactosidase; keratan-sulfate 1,4-beta-D-galactanohydrolase; keratan-sulfate 4-beta-D-galactanohydrolase; not balanced as written (CPDFORMERROR)
rxn01065 | Cholesteryl-beta-D-glucoside glucohydrolase | H2O + Cholesteryl-beta-D-glucoside => D-Glucose + Cholesterol | EC 3.2.1.104; dG'0 -3.2 +/- 0.4 kcal/mol (eQuilibrator); KEGG R01460; MetaCyc STERYL-BETA-GLUCOSIDASE-RXN; Rhea 11956, 11957, 11958, 11959
rxn15207 | Cholesteryl-beta-D-glucoside glucohydrolase | H2O + Cholesteryl-beta-D-glucoside <=> Cholesterol + beta-D-Glucose | EC 3.2.1.104; dG'0 -3.1 +/- 0.5 kcal/mol (eQuilibrator); KEGG R01460; MetaCyc STERYL-BETA-GLUCOSIDASE-RXN; also called steryl-beta-glucosidase
rxn15208 | Cholesteryl-beta-D-glucoside glucohydrolase | H2O + Cholesteryl-beta-D-glucoside <=> Cholesterol + alpha-D-Glucose | EC 3.2.1.104; dG'0 -3.1 +/- 0.5 kcal/mol (eQuilibrator); KEGG R01460
rxn02704 | Strictosidine beta-D-glucohydrolase | H2O + Strictosidine => D-Glucose + Strictosidine aglycone | EC 3.2.1.105; dG'0 -3.2 +/- 0.4 kcal/mol (eQuilibrator); KEGG R03820; MetaCyc STRICTOSIDINE-BETA-GLUCOSIDASE-RXN; Rhea 12917, 12918, 12919, 12920
rxn15431 | Strictosidine beta-D-glucohydrolase | H2O + Strictosidine <=> beta-D-Glucose + Strictosidine aglycone | EC 3.2.1.105; dG'0 -3.1 +/- 0.5 kcal/mol (eQuilibrator); KEGG R03820; MetaCyc STRICTOSIDINE-BETA-GLUCOSIDASE-RXN; also called 3alpha(S)-strictosidine beta-glucosidase
rxn15432 | Strictosidine beta-D-glucohydrolase | H2O + Strictosidine <=> Strictosidine aglycone + alpha-D-Glucose | EC 3.2.1.105; dG'0 -3.1 +/- 0.5 kcal/mol (eQuilibrator); KEGG R03820
rxn17896 | Glc3Man9NAc2 oligosaccharide glucosidase | H2O + Glc3Man9GlcNAc2 <=> Glc2Man9GlcNAc2 + D-Glucose | EC 3.2.1.106; dG'0 -1.0 +/- 0.5 kcal/mol (eQuilibrator); MetaCyc 3.2.1.106-RXN; also called mannosyl-oligosaccharide glucohydrolase; mannosyl-oligosaccharide glucosidase; trimming glucosidase I
rxn31289 | alpha-glucosidase, putative | H2O + G00009 <=> D-Glucose + G00171 | EC 3.2.1.106; not balanced as written (CPDFORMERROR)
rxn42227 | unnamed reaction | H2O + CPD-18077 <=> beta-D-Glucose + Glc2Man9GlcNAc2-proteins | EC 3.2.1.106; MetaCyc 3.2.1.106-RXN
rxn06713 | Protein-alpha-D-glucosyl-1,2-beta-D-galactosyl-L-hydroxylysine glucohydrolase | H2O + Protein alpha-D-glucosyl-1,2-beta-D-galactosyl-L-hydroxylysine <=> D-Glucose + Protein beta-D-galactosyl-L-hydroxylysine | EC 3.2.1.107; KEGG R04503; also called Protein-alpha-D-glucosyl-1,2-beta-D-galactosyl-L-hydroxylysine; glucohydrolase
rxn15473 | Protein-alpha-D-glucosyl-1,2-beta-D-galactosyl-L-hydroxylysine glucohydrolase | H2O + Protein alpha-D-glucosyl-1,2-beta-D-galactosyl-L-hydroxylysine <=> beta-D-Glucose + Protein beta-D-galactosyl-L-hydroxylysine | EC 3.2.1.107; KEGG R04503
rxn15474 | Protein-alpha-D-glucosyl-1,2-beta-D-galactosyl-L-hydroxylysine glucohydrolase | H2O + Protein alpha-D-glucosyl-1,2-beta-D-galactosyl-L-hydroxylysine <=> Protein beta-D-galactosyl-L-hydroxylysine + alpha-D-Glucose | EC 3.2.1.107; KEGG R04503
rxn17897 | protein-glucosylgalactosylhydroxylysine glucosidase | H2O + Protein-a-D-glucosyl-1-2-b-D-galactosyls <=> beta-D-Glucose + Protein-b-D-galactosyl-L-hydroxylysines | EC 3.2.1.107; MetaCyc 3.2.1.107-RXN; also called 2-O-alpha-D-glucopyranosyl-5-O-alpha-D-galactopyranosylhydroxy-L-lysine glucohydrolase; protein-alpha-D-glucosyl-(1->2)-beta-D-galactosyl-L-hydroxylysine glucohydrolase; protein-alpha-D-glucosyl-1,2-beta-D-galactosyl-L-hydroxylysine glucohydrolase; not balanced as written (CPDFORMERROR)
rxn43494 | unnamed reaction | H2O + 1,2-D-Glucosyl-5-D-(galactosyloxy)-L-lysine-procollagen <=> D-Glucose + PROCOLLAGEN-5-GALACTOSYLOXY-L-LYSINE | EC 3.2.1.107; MetaCyc 3.2.1.107-RXN
rxn00816 | Lactose galactohydrolase | H2O + LACT => D-Glucose + Galactose | EC 3.2.1.108, 3.2.1.23; dG'0 -2.1 +/- 0.4 kcal/mol (openTECR); KEGG R01100, R06114; BiGG LACZ, LACZpp; also called b-galactosidase; beta-galactosidase
rxn07039 | rxn07039 | H2O => D-Glucose + Galactose | EC 3.2.1.108, 3.2.1.20, 3.2.1.23; dG'0 -167.7 +/- 1.6 kcal/mol (dGPredictor); not balanced as written (MI:C:12/H:22/O:11)
rxn11244 | beta-galactosidase | H2O + LACT => D-Glucose + Galactose | EC 3.2.1.108, 3.2.1.23; dG'0 -2.1 +/- 0.4 kcal/mol (openTECR); KEGG R01100, R06114; BiGG LACZ, LACZpp; also called Lactose galactohydrolase; b-galactosidase; obsolete duplicate of rxn00816, rxn29965
rxn15136 | Lactose galactohydrolase | H2O + beta-Lactose <=> beta-D-Glucose + beta D-Galactose | EC 3.2.1.108; dG'0 -2.4 +/- 0.6 kcal/mol (openTECR); KEGG R01100; Rhea 28659, 28660, 28661, 28662
rxn15230 | Lactose galactohydrolase | H2O + LACT <=> Galactose + alpha-D-Glucose | EC 3.2.1.108, 3.2.1.23; dG'0 -2.4 +/- 0.6 kcal/mol (openTECR); KEGG R01678, R06098; also called R_Lactose_galactohydrolase
rxn15582 | R06098 | H2O + LACT => beta D-Galactose + alpha-D-Glucose | EC 3.2.1.108, 3.2.1.23; dG'0 -2.4 +/- 0.6 kcal/mol (openTECR); KEGG R06098; also called Lactose galactohydrolase
rxn15588 | lactase | H2O + LACT => beta-D-Glucose + beta D-Galactose | EC 3.2.1.108, 3.2.1.23; dG'0 -2.4 +/- 0.6 kcal/mol (openTECR); MetaCyc BETAGALACTOSID-RXN, LACTASE-RXN; also called beta-galactosidase; lactase-phlorizin hydrolase; lactose galactohydrolase
rxn29965 | b-galactosidase | H2O + LACT => D-Glucose + Galactose | EC 3.2.1.108, 3.2.1.23; dG'0 -2.1 +/- 0.4 kcal/mol (openTECR); KEGG R01100, R06114; BiGG LACZ, LACZpp; also called Lactose galactohydrolase; beta-galactosidase; obsolete duplicate of rxn00816, rxn11244
rxn31422 | R_Lactose_galactohydrolase | H2O + LACT <=> Galactose + alpha-D-Glucose | EC 3.2.1.108, 3.2.1.23; dG'0 -2.4 +/- 0.6 kcal/mol (openTECR); KEGG R01678, R06098; also called Lactose galactohydrolase; obsolete duplicate of rxn15230
rxn32517 | Lactose galactohydrolase | H2O + LACT => beta D-Galactose + alpha-D-Glucose | EC 3.2.1.108, 3.2.1.23; dG'0 -2.4 +/- 0.6 kcal/mol (openTECR); KEGG R06098; obsolete duplicate of rxn15582
rxn35560 | Lactose galactohydrolase | H2O + beta-Lactose <=> beta D-Galactose + alpha-D-Glucose | EC 3.2.1.108; dG'0 -2.4 +/- 0.6 kcal/mol (openTECR); KEGG R01678
rxn38052 | Lactase | H2O + LACT => beta-D-Glucose + beta D-Galactose | EC 3.2.1.108, 3.2.1.23; dG'0 -2.4 +/- 0.6 kcal/mol (openTECR); MetaCyc BETAGALACTOSID-RXN, LACTASE-RXN; also called beta-galactosidase; lactase-phlorizin hydrolase; lactose galactohydrolase; obsolete duplicate of rxn15588
rxn46145 | unnamed reaction | H2O + LACT => D-Glucose + beta D-Galactose | EC 3.2.1.108; dG'0 -2.4 +/- 0.6 kcal/mol (openTECR); MetaCyc BETAGALACTOSID-RXN; Rhea 10076, 10077, 10078, 10079
rxn17898 | galactosaminoglycan glycanohydrolase | H2O + Galactosaminoglycans <=> Oligomers-Of-Galactosamines | EC 3.2.1.109; MetaCyc 3.2.1.109-RXN; also called endogalactosaminidase; not balanced as written (CPDFORMERROR)
rxn48108 | unnamed reaction | H2O + Poly(D-galactosamine) <=> Oligomers-Of-Galactosamines | EC 3.2.1.109; MetaCyc 3.2.1.109-RXN; not balanced as written (CPDFORMERROR)
rxn07060 | rxn07060 | H2O => L-Serine | EC 3.2.1.110; dG'0 -67.5 +/- 0.6 kcal/mol (Group contribution); not balanced as written (MI:C:3/H:5/N:1/O:2)
rxn17900 | 3-alpha-L-fucosyl-N-acetylglucosaminyl-glycoprotein fucohydrolase | H2O + 3-Alpha-L-Fucosyl-NAc-Glycoprotein <=> L-Fucose + N-acetyl-a-D-glucosaminyl-glycoproteins | EC 3.2.1.111; MetaCyc 3.2.1.111-RXN; also called 1,3-alpha-L-fucosidase; almond emulsin fucosidase I; not balanced as written (MI:C:-3/H:-4/N:-1/O:-1/R:-2|CI:-1)
rxn06184 | 2-Deoxy-alpha-D-glucoside deoxyglucohydrolase | H2O + 2-Deoxy-alpha-D-glucoside <=> Alcohol + 2-Deoxy-D-glucose | EC 3.2.1.112; KEGG R02588; Rhea 15317, 15318, 15319, 15320
rxn17385 | 2-deoxy-alpha-D-glucosidase | H2O + 2-Deoxy-alpha-D-glucoside <=> 2-Deoxy-D-glucose + Alcohols | EC 3.2.1.112; MetaCyc 2-DEOXYGLUCOSIDASE-RXN; also called 2-deoxy-alpha-D-glucoside deoxyglucohydrolase; 2-deoxy-alpha-glucosidase; 2-deoxyglucosidase
rxn46420 | unnamed reaction | H2O + 2-Deoxy-alpha-D-glucoside <=> Alcohols + 2-deoxy-alpha-D-glucose | EC 3.2.1.112; MetaCyc 2-DEOXYGLUCOSIDASE-RXN
rxn07005 | rxn07005 | 4 H2O => 4 D-Mannose | EC 3.2.1.113; not balanced as written (MI:C:24/H:40/O:20)
rxn17901 | 2-alpha-mannosyl-oligosaccharide alpha-D-mannohydrolase | H2O + Mannosyl9-Nacetylglucosaminyl2 <=> MANNOSE + Mannosyl8-Nacetylglucosaminyl2 | EC 3.2.1.113; dG'0 -1.0 +/- 0.5 kcal/mol (eQuilibrator); MetaCyc 3.2.1.113-RXN; also called 1,2-alpha-mannosidase; 1,2-alpha-mannosyl-oligosaccharide alpha-D-mannohydrolase; Man9-mannosidase; ManI
rxn31290 | glycoside hydrolase family 47 protein | 4 H2O + G00011 <=> 4 D-Mannose + G00012 | EC 3.2.1.113; not balanced as written (CPDFORMERROR)
rxn40697 | unnamed reaction | 3 H2O + Man8GlcNAc2-protein-A123B13 <=> 3 beta-D-Mannose + Mannosyl5-N-Glycans | EC 3.2.1.113; MetaCyc RXN-18910
rxn07006 | rxn07006 | 2 H2O => 2 D-Mannose | EC 3.2.1.114; dG'0 -134.8 +/- 1.8 kcal/mol (dGPredictor); not balanced as written (MI:C:12/H:20/O:10)
rxn17902 | 1,3(1,6)-alpha-D-mannosidase | 2 H2O + Mannosyl5-N-acetyl-glucosamine2-R <=> 2 alpha-D-Mannose + Mannosyl3-N-acetyl-glucosamine2-R | EC 3.2.1.114; MetaCyc 3.2.1.114-RXN; also called (1->3)-(1->6)-mannosyl-oligosaccharide alpha-D-mannohydrolase; 1,3-(1,6-)mannosyl-oligosaccharide alpha-D-mannohydrolase; GlcNAc transferase I-dependent alpha1,3[alpha1,6]mannosidase; ManII; not balanced as written (MI:C:-26/H:-42/N:-4/O:-16/R:-1|CI:-1)
rxn27553 | Mannosidase II | 2 H2O + Mannosyl5-N-acetyl-glucosamine2-R <=> 2 alpha-D-Mannose + Mannosyl3-N-acetyl-glucosamine2-R | EC 3.2.1.114; MetaCyc 3.2.1.114-RXN; also called (1->3)-(1->6)-mannosyl-oligosaccharide alpha-D-mannohydrolase; 1,3(1,6)-alpha-D-mannosidase; 1,3-(1,6-)mannosyl-oligosaccharide alpha-D-mannohydrolase; GlcNAc transferase I-dependent alpha1,3[alpha1,6]mannosidase; not balanced as written (MI:C:-26/H:-42/N:-4/O:-16/R:-1|CI:-1); obsolete duplicate of rxn17902
rxn31292 | glycosyl hydrolase family 38 (alpha-mannosidase) | 2 H2O + G00013 <=> 2 D-Mannose + G00014 | EC 3.2.1.114; not balanced as written (CPDFORMERROR)
rxn43284 | unnamed reaction | 2 H2O + Man5-GlcNAc3-Xyl-Proteins <=> 2 alpha-D-Mannose + Man3-GlcNAc3-Xyl-Proteins | EC 3.2.1.114; MetaCyc RXN-19006
rxn17903 | (1->2)-alpha-D-glucosyl-branched-dextran 2-glucohydrolase | H2O + DEXTRAN <=> alpha-D-Glucose | EC 3.2.1.115; MetaCyc 3.2.1.115-RXN; also called branched-dextran exo-1,2-alpha-glucosidase; dextran 1,2-alpha-glucosidase; dextran alpha-1,2 debranching enzymel 1,2-alpha-D-glucosyl-branched-dextran 2-glucohydrolase; not balanced as written (MI:C:-48/H:-80/O:-41/R:-2)
rxn45549 | unnamed reaction | H2O + DEXTRAN <=> D-Glucose | EC 3.2.1.115; MetaCyc 3.2.1.115-RXN; not balanced as written (MI:C:-48/H:-80/O:-41/R:-2)
rxn17904 | 1,4-alpha-D-glucan maltotriohydrolase | H2O => Amylotriose | EC 3.2.1.116; MetaCyc 3.2.1.116-RXN; also called 4-alpha-D-glucan maltotriohydrolase; exo-maltotriohydrolase; glucan 1,4-alpha-maltotriohydrolase; maltotriohydrolase; not balanced as written (MI:C:18/H:30/O:15)
rxn02139 | amygdalin beta-glucosidase | D-Glucose + (R)-Prunasin <=> H2O + (R)-Amygdalin | EC 3.2.1.117; dG'0 1.7 +/- 0.4 kcal/mol (eQuilibrator); KEGG R02985; MetaCyc AMYGDALIN-BETA-GLUCOSIDASE-RXN; Rhea 14177, 14178, 14179, 14180
rxn15386 | amygdalin beta-glucosidase | beta-D-Glucose + (R)-Prunasin <=> H2O + (R)-Amygdalin | EC 3.2.1.117; dG'0 1.6 +/- 0.4 kcal/mol (eQuilibrator); KEGG R02985; MetaCyc AMYGDALIN-BETA-GLUCOSIDASE-RXN; also called amygdalase; amygdalin beta-D-glucohydrolase; amygdalin glucosidase; amygdalin hydrolase
rxn15387 | amygdalin beta-glucosidase | (R)-Prunasin + alpha-D-Glucose <=> H2O + (R)-Amygdalin | EC 3.2.1.117; dG'0 1.6 +/- 0.4 kcal/mol (eQuilibrator); KEGG R02985
rxn01860 | (R)-Prunasin beta-D-glucohydrolase | H2O + (R)-Prunasin <=> D-Glucose + Mandelonitrile | EC 3.2.1.118; dG'0 -2.7 +/- 0.5 kcal/mol (eQuilibrator); KEGG R02558; MetaCyc PRUNASIN-BETA-GLUCOSIDASE-RXN
rxn15342 | (R)-Prunasin beta-D-glucohydrolase | H2O + (R)-Prunasin <=> beta-D-Glucose + Mandelonitrile | EC 3.2.1.118; dG'0 -2.6 +/- 0.4 kcal/mol (eQuilibrator); KEGG R02558
rxn15343 | (R)-Prunasin beta-D-glucohydrolase | H2O + (R)-Prunasin <=> Mandelonitrile + alpha-D-Glucose | EC 3.2.1.118; dG'0 -2.6 +/- 0.4 kcal/mol (eQuilibrator); KEGG R02558
rxn20628 | prunasin beta-glucosidase | H2O + (R)-Prunasin <=> beta-D-Glucose + MANDELONITRILE | EC 3.2.1.118; dG'0 -2.6 +/- 0.4 kcal/mol (eQuilibrator); MetaCyc PRUNASIN-BETA-GLUCOSIDASE-RXN; also called prunasin beta-D-glucohydrolase; prunasin hydrolase
rxn02604 | R03642 | Mandelonitrile + Vicianose <=> H2O + (R)-Vicianin | EC 3.2.1.119; dG'0 2.6 +/- 0.4 kcal/mol (eQuilibrator); KEGG R03642; MetaCyc VICIANIN-BETA-GLUCOSIDASE-RXN
rxn27441 | vicianin beta-glucosidase | H2O + (R)-Vicianin <=> Vicianose + MANDELONITRILE | EC 3.2.1.119; dG'0 -2.6 +/- 0.4 kcal/mol (eQuilibrator); MetaCyc VICIANIN-BETA-GLUCOSIDASE-RXN; also called (R)-vicianin beta-D-glucohydrolase; vicianin hydrolase
rxn44908 | amygdalin hydrolase | H2O + (R)-Amygdalin <=> Mandelonitrile + Gentiobiose | EC 3.2.1.119; dG'0 -2.6 +/- 0.4 kcal/mol (eQuilibrator); MetaCyc RXN-13610
rxn17905 | isoprimeverose-producing oligoxyloglucan hydrolase | 3 H2O + XXXG xyloglucan oligosaccharide => beta-D-Glucose + 3 Xyl-alpha(1,6)-Glc | EC 3.2.1.120; MetaCyc 3.2.1.120-RXN; also called oligoxyloglucan beta-glycosidase; oligoxyloglucan hydrolase; oligoxyloglucan xyloglucohydrolase
rxn46019 | unnamed reaction | 3 H2O + XXXG xyloglucan oligosaccharide => D-Glucose + 3 Xyl-alpha(1,6)-Glc | EC 3.2.1.120; dG'0 -9.8 +/- 2.0 kcal/mol (dGPredictor); MetaCyc 3.2.1.120-RXN
rxn17906 | poly(mannuronide) mannuronohydrolase | H2O + Polymannuronates <=> D-Mannuronate | EC 3.2.1.121; MetaCyc 3.2.1.121-RXN; also called polymannuronate hydrolase; polymannuronic acid polymerase; not balanced as written (MI:C:-18/H:-21/O:-19/R:-2|CI:3)
rxn41336 | unnamed reaction | H2O + Polymannuronates <=> 2 D-Mannuronate | EC 3.2.1.121; MetaCyc 3.2.1.121-RXN; not balanced as written (MI:C:-12/H:-12/O:-12/R:-2|CI:2)
rxn00606 | alpha,alpha-Trehalose-6-phosphate phosphoglucohydrolase | H2O + Trehalose 6-phosphate <=> D-Glucose + D-glucose-6-phosphate | EC 3.2.1.122, 3.2.1.93; dG'0 -3.4 +/- 1.6 kcal/mol (dGPredictor); KEGG R00837, R06113; MetaCyc TRE6PHYDRO-RXN; BiGG TRE6PH; Rhea 23008, 23009, 23010, 23011; also called trehalose-6-phosphate hydrolase
rxn00607 | Maltose-6'-phosphate 6-phosphoglucohydrolase | H2O + maltose-6-phosphate => D-Glucose + D-glucose-6-phosphate | EC 3.2.1.122; dG'0 -4.9 +/- 0.6 kcal/mol (eQuilibrator); KEGG R00838, R06115; MetaCyc MALTOSE-6-PHOSPHATE-GLUCOSIDASE-RXN; BiGG MAL6PG; Rhea 20421, 20422, 20423, 20424
rxn07049 | rxn07049 | H2O => D-Glucose + D-glucose-6-phosphate | EC 3.2.1.122, 3.2.1.86, 3.2.1.93; dG'0 -382.1 +/- 1.6 kcal/mol (dGPredictor); not balanced as written (MI:C:12/H:21/O:14/P:1|CI:-2)
rxn15073 | alpha,alpha-Trehalose-6-phosphate phosphoglucohydrolase | H2O + Trehalose 6-phosphate <=> alpha-D-Glucose + alpha-D-Glucose 6-phosphate | EC 3.2.1.122; KEGG R00837, R06113
rxn15074 | R06113 | H2O + Trehalose 6-phosphate <=> beta-D-Glucose + beta-D-Glucose 6-phosphate | EC 3.2.1.122, 3.2.1.93; KEGG R06113; MetaCyc TRE6PHYDRO-RXN; also called alpha,alpha-phosphotrehalase; alpha,alpha-trehalose-6-phosphate phosphoglucohydrolase; phosphotrehalase
rxn15075 | R06115 | H2O + maltose-6-phosphate <=> alpha-D-Glucose + alpha-D-Glucose 6-phosphate | EC 3.2.1.122; dG'0 -2.9 +/- 0.6 kcal/mol (eQuilibrator); KEGG R00838, R06115; also called Maltose-6'-phosphate 6-phosphoglucohydrolase
rxn15076 | maltose-6'-phosphate glucosidase | H2O + maltose-6-phosphate <=> beta-D-Glucose + beta-D-Glucose 6-phosphate | EC 3.2.1.122; dG'0 -3.2 +/- 0.6 kcal/mol (eQuilibrator); MetaCyc MALTOSE-6-PHOSPHATE-GLUCOSIDASE-RXN; also called maltose-6'-phosphate 6-phosphoglucohydrolase; phospho-alpha-glucosidase
rxn06594 | Oligoglycosylglucosylceramide glycohydrolase | H2O + Oligoglycosylglucosylceramide <=> Ceramide + Oligoglycosylglucose | EC 3.2.1.123; KEGG R04118; not balanced as written (MI:C:15/H:29/R:-1)
rxn07066 | rxn07066 | H2O <=> Ceramide | EC 3.2.1.123; not balanced as written (MI:C:19/H:34/N:1/O:2/R:1)
rxn19649 | EGCase | H2O + Oligoglycosylglucosylceramide <=> Oligoglycosylglucose + Ceramides | EC 3.2.1.123; MetaCyc ENDOGLYCOSYLCERAMIDASE-RXN; also called endoglycoceramidase; endoglycosylceramidase; glycosyl-N-acetyl-sphingosine 1,1-beta-D-glucanohydrolase, oligoglycosylglucosylceramide glycohydrolase; oligoglycosylglucosyl(1<->1)ceramide glycohydrolase
rxn17907 | 2-keto-3-deoxyoctonate hydrolase | H2O + KDO-Containing-Capsular-Polysaccharides <=> Tetrasaccharides-with-repeating-units | EC 3.2.1.124; MetaCyc 3.2.1.124-RXN; also called 3-deoxy-2-octulosonidase; capsular-polysaccharide 3-deoxy-D-manno-2-octulosonohydrolase; octulofuranosylono hydrolase; octulopyranosylonohydrolase; not balanced as written (CPDFORMERROR)
rxn02631 | Raucaffricine beta-D-glucohydrolase | H2O + Raucaffricine <=> D-Glucose + Vomilenine | EC 3.2.1.125; KEGG R03703; MetaCyc RAUCAFFRICINE-BETA-GLUCOSIDASE-RXN; Rhea 14557, 14558, 14559, 14560
rxn15419 | Raucaffricine beta-D-glucohydrolase | H2O + Raucaffricine <=> beta-D-Glucose + Vomilenine | EC 3.2.1.125; KEGG R03703; MetaCyc RAUCAFFRICINE-BETA-GLUCOSIDASE-RXN; also called raucaffricine beta-D-glucosidase; raucaffricine beta-glucosidase; raucaffricine glucosidase
rxn15420 | Raucaffricine beta-D-glucohydrolase | H2O + Raucaffricine <=> Vomilenine + alpha-D-Glucose | EC 3.2.1.125; KEGG R03703
rxn01889 | Coniferin beta-D-glucosidase | D-Glucose + Coniferol => H2O + Coniferin | EC 3.2.1.126; dG'0 -15.4 +/- 0.4 kcal/mol (eQuilibrator); KEGG R02595; MetaCyc CONIFERIN-BETA-GLUCOSIDASE-RXN; Rhea 12252, 12253, 12254, 12255
rxn02574 | Syringin beta-D-glucosidase | D-Glucose + Sinapyl alcohol => H2O + Syringin | EC 3.2.1.126; dG'0 -13.8 +/- 0.4 kcal/mol (eQuilibrator); KEGG R03604
rxn02816 | 4-Hydroxycinnamyl alcohol 4-D-glucoside beta-D-glucosidase | D-Glucose + p-Coumaryl alcohol => H2O + p-Coumaryl alcohol 4-O-glucoside | EC 3.2.1.126; dG'0 -13.8 +/- 0.4 kcal/mol (eQuilibrator); KEGG R04006
rxn15348 | Coniferin beta-D-glucosidase | beta-D-Glucose + Coniferol => H2O + Coniferin | EC 3.2.1.126; dG'0 -15.5 +/- 0.4 kcal/mol (eQuilibrator); KEGG R02595; MetaCyc CONIFERIN-BETA-GLUCOSIDASE-RXN; also called Coniferin beta-glucosidase; coniferin beta-glucosidase; coniferin-hydrolyzing beta-glucosidase
rxn15349 | Coniferin beta-D-glucosidase | Coniferol + alpha-D-Glucose => H2O + Coniferin | EC 3.2.1.126; dG'0 -15.5 +/- 0.4 kcal/mol (eQuilibrator); KEGG R02595
rxn15412 | Syringin beta-D-glucosidase | beta-D-Glucose + Sinapyl alcohol => H2O + Syringin | EC 3.2.1.126; dG'0 -13.9 +/- 0.4 kcal/mol (eQuilibrator); KEGG R03604
rxn15413 | Syringin beta-D-glucosidase | Sinapyl alcohol + alpha-D-Glucose => H2O + Syringin | EC 3.2.1.126; dG'0 -13.9 +/- 0.4 kcal/mol (eQuilibrator); KEGG R03604
rxn15440 | 4-Hydroxycinnamyl alcohol 4-D-glucoside beta-D-glucosidase | beta-D-Glucose + p-Coumaryl alcohol => H2O + p-Coumaryl alcohol 4-O-glucoside | EC 3.2.1.126; dG'0 -13.9 +/- 0.4 kcal/mol (eQuilibrator); KEGG R04006
rxn15441 | 4-Hydroxycinnamyl alcohol 4-D-glucoside beta-D-glucosidase | p-Coumaryl alcohol + alpha-D-Glucose => H2O + p-Coumaryl alcohol 4-O-glucoside | EC 3.2.1.126; dG'0 -13.9 +/- 0.4 kcal/mol (eQuilibrator); KEGG R04006
rxn30632 | CONIFERIN-BETA-GLUCOSIDASE-RXN | beta-D-Glucose + Coniferol => H2O + Coniferin | EC 3.2.1.126; dG'0 -15.5 +/- 0.4 kcal/mol (eQuilibrator); KEGG R02595; MetaCyc CONIFERIN-BETA-GLUCOSIDASE-RXN; also called Coniferin beta-D-glucosidase; Coniferin beta-glucosidase; coniferin beta-D-glucosidase; coniferin beta-glucosidase; obsolete duplicate of rxn15348, rxn33006
rxn31914 | 4-Hydroxycinnamyl alcohol 4-D-glucoside beta-D-glucosidase | H2O + p-Coumaryl alcohol 4-O-glucoside <=> D-Glucose + coumaryl-alcohol | EC 3.2.1.126; not balanced as written (CPDFORMERROR)
rxn33006 | Coniferin beta-glucosidase | beta-D-Glucose + Coniferol => H2O + Coniferin | EC 3.2.1.126; dG'0 -15.5 +/- 0.4 kcal/mol (eQuilibrator); KEGG R02595; MetaCyc CONIFERIN-BETA-GLUCOSIDASE-RXN; also called Coniferin beta-D-glucosidase; coniferin beta-D-glucosidase; coniferin-hydrolyzing beta-glucosidase; obsolete duplicate of rxn15348, rxn30632
rxn17908 | alpha-L-fucosidase | H2O + Immunoglobulin-G-Glycopeptides <=> alpha-L-fucopyranose + Immunoglobulin-G-Glycopeptides-fragments | EC 3.2.1.127; MetaCyc 3.2.1.127-RXN; also called 1,6-L-fucosyl-N-acetyl-D-glucosaminylglycopeptide fucohydrolase; 1,6-alpha-L-fucosidase; 6-L-fucosyl-N-acetyl-D-glucosaminylglycopeptide fucohydrolase; not balanced as written (CPDFORMERROR)
rxn02755 | Glycyrrhizinate glucuronosylhydrolase | H2O + Glycyrrhizin <=> Enoxolone + 1,2-beta-D-Glucuronosyl-D-glucuronate | EC 3.2.1.128; dG'0 -2.3 +/- 0.5 kcal/mol (eQuilibrator); KEGG R03906; MetaCyc GLYCYRRHIZINATE-BETA-GLUCURONIDASE-RXN; also called glycyrrhizin beta-hydrolase; glycyrrhizin hydrolase; glycyrrhizinate beta-glucuronidase; glycyrrhizinic acid hydrolase
rxn45213 | unnamed reaction | H2O + Glycyrrhizin <=> 1,2-beta-D-Glucuronosyl-D-glucuronate + 3-beta-hydroxyglycyrrhetinate | EC 3.2.1.128; dG'0 -2.3 +/- 0.5 kcal/mol (eQuilibrator); MetaCyc GLYCYRRHIZINATE-BETA-GLUCURONIDASE-RXN
rxn17909 | endo-alpha-sialidase | polysialic-acid <=> fragments-of-polysialic-acid | EC 3.2.1.129; MetaCyc 3.2.1.129-RXN; also called endo-N; endo-N-acetylneuraminidase; endo-N-acylneuraminidase; endoneuraminidase
rxn42863 | unnamed reaction | H2O + sialyl-28-sialyl-glycoside <=> Neu5Ac + N-ACETYLNEURAMINATE-GLYCOSIDES | EC 3.2.1.129; MetaCyc 3.2.1.129-RXN
rxn17910 | glycoprotein endo-alpha-1,2-mannosidase | H2O + Glc-Man9-GlcNAcs <=> Glcalpha1-3Man + Glc-Man8-GlcNAcs | EC 3.2.1.130; MetaCyc 3.2.1.130-RXN; also called endo-alpha-D-mannosidase; endo-alpha-mannosidase; endomannosidase; glucosyl mannosidase; not balanced as written (MI:C:-5/H:-9/N:-2/R:-1|CI:-2)
rxn42687 | unnamed reaction | H2O + GlcMan9GlcNAc2-proteins <=> Glcalpha1-3Man + Man8-GlcNAc2-protein-A123B12 | EC 3.2.1.130; MetaCyc 3.2.1.130-RXN
rxn17911 | xylan 2-alpha-D-(4-O-methyl)glucuronohydrolase | H2O + Glucuronoxylans <=> 1-4-beta-Xylan + 4-O-methyl-alpha-D-glucuronate | EC 3.2.1.131; MetaCyc 3.2.1.131-RXN; also called 1,2-alpha-glucuronidase; alpha-(1->2)-glucuronidase; xylan alpha-1,2-glucuronosidase; xylan alpha-D-1,2-(4-O-methyl)glucuronohydrolase; not balanced as written (MI:C:-5/H:-5/O:-6|CI:1)
rxn06260 | Chitosan N-acetylglucosaminohydrolase | H2O <=> D-Glucosaminide | EC 3.2.1.132; KEGG R02833; not balanced as written (MI:C:18/H:36/N:3/O:12|CI:3)
rxn17912 | chitosan N-acetylglucosaminohydrolase | Chitosan <=> 2 Chitosan-fragments | EC 3.2.1.132; MetaCyc 3.2.1.132-RXN; also called chitosanase; not balanced as written (MI:C:-2/H:-1/O:-4/R:2|CI:1)
rxn45278 | unnamed reaction | H2O + Chitosan <=> Chitosan-fragments | EC 3.2.1.132; MetaCyc 3.2.1.132-RXN; not balanced as written (MI:C:-16/H:-28/N:-2/O:-13)
rxn17913 | maltogenic alpha-amylase | H2O + Starch <=> alpha-Maltose | EC 3.2.1.133; MetaCyc 3.2.1.133-RXN; also called 1,4-alpha-D-glucan alpha-maltohydrolase; 4-alpha-D-glucan alpha-maltohydrolase; glucan 1,4-alpha-maltohydrolase; not balanced as written (CPDFORMERROR)
rxn02615 | Bis-D-fructose-2',1:2,1'-dianhydride fructohydrolase | Inulobiose => H2O + 2,1' dianhydride | EC 3.2.1.134; KEGG R03685, R06161; Rhea 15041, 15042, 15043, 15044
rxn19480 | difructose-anhydride synthase | Inulobiose => H2O + bis-D-fructos 2',1:2,1'-dianhydride | EC 3.2.1.134; MetaCyc DIFRUCTOSE-ANHYDRIDE-SYNTHASE-RXN; also called bis-D-fructose 2',1:2,1'-dianhydride fructohydrolase; inulobiose hydrolase
rxn17914 | neopullulanase | H2O + Pullulans <=> Panose | EC 3.2.1.135; MetaCyc 3.2.1.135-RXN; also called pullulan 4-D-glucanohydrolase (panose-forming); pullulanase II; not balanced as written (MI:C:-36/H:-60/O:-31/R:-2)
rxn42458 | unnamed reaction | H2O + Pullulans <=> 2 Panose | EC 3.2.1.135; MetaCyc 3.2.1.135-RXN; not balanced as written (MI:C:-18/H:-28/O:-15/R:-2)
rxn17915 | feraxanase | H2O + Glucuronoarabinoxylans <=> Glucuronoarabinoxylan-Oligosaccharides | EC 3.2.1.136; MetaCyc 3.2.1.136-RXN; also called endoarabinoxylanase; feraxan endoxylanase; glucuronoarabinoxylan 1,4-beta-D-xylanohydrolase; glucuronoarabinoxylan 4-beta-D-xylanohydrolase; not balanced as written (MI:C:-9/H:-16/O:-9)
rxn17916 | feraxanase | H2O + Glucuronoarabinoxylans <=> Glucuronoarabinoxylan-Oligosaccharides | EC 3.2.1.136; MetaCyc 3.2.1.136-RXN; also called endoarabinoxylanase; feraxan endoxylanase; glucuronoarabinoxylan 1,4-beta-D-xylanohydrolase; glucuronoarabinoxylan 4-beta-D-xylanohydrolase; not balanced as written (MI:C:-9/H:-16/O:-9); obsolete duplicate of rxn17915
rxn22788 | RXN-12344.c | H2O + Glucuronoxylans <=> Glucuronoxylan-Oligosaccharides | EC 3.2.1.136; MetaCyc RXN-12344; not balanced as written (MI:C:-10/H:-15/O:-11|CI:1)
rxn22789 | RXN-12344.e | H2O + Glucuronoxylans <=> Glucuronoxylan-Oligosaccharides | EC 3.2.1.136; MetaCyc RXN-12344; not balanced as written (MI:C:-10/H:-15/O:-11|CI:1); obsolete duplicate of rxn22788
rxn05973 | (1->2)-(1->3)-alpha-D-mannan mannohydrolase | H2O => D-Mannose | EC 3.2.1.137, 3.2.1.163, 3.2.1.77; dG'0 -67.4 +/- 1.6 kcal/mol (dGPredictor); KEGG R01331, R05816, R08614; MetaCyc 3.2.1.163-RXN; also called (1->2)-(1->6)-alpha-D-mannan D-mannohydrolase; 1,2-1,3-alpha-D-Mannan mannohydrolase; 1,4-beta-D-Mannooligosaccharide mannohydrolase; 1,4-beta-Mannan mannanohydrolase; not balanced as written (MI:C:6/H:10/O:5)
rxn17917 | exo-1,2-1,6-alpha-mannosidase | H2O => MANNOSE | EC 3.2.1.137; MetaCyc 3.2.1.137-RXN; also called (1->2)-(1->6)-alpha-D-mannan D-mannohydrolase; 1,2-1,6-alpha-D-mannan D-mannohydrolase; mannan exo-1,2-1,6-alpha-mannosidase; not balanced as written (MI:C:6/H:10/O:5)
rxn35562 | (1->2)-(1->3)-alpha-D-mannan mannohydrolase | H2O => alpha-D-Mannose | EC 3.2.1.137; KEGG R05816; not balanced as written (MI:C:6/H:10/O:5)
rxn35563 | (1->2)-(1->3)-alpha-D-mannan mannohydrolase | H2O => beta-D-Mannose | EC 3.2.1.137; KEGG R05816; not balanced as written (MI:C:6/H:10/O:5)
rxn01078 | alpha-D-Glucosiduronate glucuronohydrolase | H2O + alpha-D-Glucuronoside <=> Alcohol + Glucuronate | EC 3.2.1.139; KEGG R01480
rxn15211 | alpha-D-Glucosiduronate glucuronohydrolase | H2O + alpha-D-Glucuronoside <=> Alcohol + beta-D-Glucuronic acid | EC 3.2.1.139; KEGG R01480
rxn17918 | alpha-glucuronidase | H2O + Alpha-D-Glucuronides <=> Alcohols + GLUCURONATE | EC 3.2.1.139; MetaCyc 3.2.1.139-RXN; also called alpha-D-glucosiduronate glucuronohydrolase; alpha-glucosiduronase
rxn41749 | unnamed reaction | H2O + 4-nitrophenyl-alpha-D-glucuronide <=> Glucuronate + PNP | EC 3.2.1.139; MetaCyc RXN-14370
rxn03502 | lacto-N-tetraose lacto-N-biosylhydrolase | H2O + Lacto-N-tetraose <=> Lacto-N-biose + beta-D-Gal-(1->4)-D-Glc | EC 3.2.1.140; KEGG R05166, R06116; MetaCyc RXN-8731; also called Oligosaccharide lacto-N-biosylhydrolase; lacto-N-biosidase; oligosaccharide lacto-N-biosylhydrolase
rxn15525 | lacto-N-tetraose lacto-N-biosylhydrolase | H2O + Lacto-N-tetraose <=> beta-Lactose + Lacto-N-biose | EC 3.2.1.140; dG'0 -3.1 +/- 0.5 kcal/mol (eQuilibrator); KEGG R05166
rxn39487 | lacto-N-tetraose lacto-N-biosylhydrolase | H2O + Lacto-N-tetraose <=> LACT + Lacto-N-biose | EC 3.2.1.140; KEGG R05166, R06116; MetaCyc RXN-8731; Rhea 21568, 21569, 21570, 21571
rxn17922 | 4-alpha-D-{(1->4)-alpha-D-glucano}trehalose trehalohydrolase | MALTOOLIGOSYLTREHALOSE <=> TRHL + Maltodextrins | EC 3.2.1.141; MetaCyc 3.2.1.141-RXN; also called 4-alpha-D-[(1->4)-alpha-D-glucano]trehalose glucanohydrolase (trehalose-producing); malto-oligosyltrehalose trehalohydrolase; not balanced as written (MI:C:12/H:22/O:11)
rxn27554 | 3.2.1.141-RXN.d | MALTOOLIGOSYLTREHALOSE <=> TRHL + CPD-1790 | EC 3.2.1.141; not balanced as written (CPDFORMERROR)
rxn45707 | unnamed reaction | H2O + MALTOOLIGOSYLTREHALOSE <=> TRHL + Maltodextrins | EC 3.2.1.141; MetaCyc 3.2.1.141-RXN; not balanced as written (MI:C:12/H:20/O:10)
rxn17923 | limit dextrinase | H2O + Polysaccharides <=> Oligosaccharides | EC 3.2.1.142; MetaCyc 3.2.1.142-RXN; also called R-enzyme; amylopectin-1,6-glucosidase; dextrin 6-alpha-glucanohydrolase; dextrin alpha-1,6-glucanohydrolase; not balanced as written (CPDFORMERROR)
rxn47669 | unnamed reaction | H2O + CPD0-971 <=> CPD0-1027 + Maltodextrins | EC 3.2.1.142; MetaCyc 3.2.1.142-RXN; not balanced as written (MI:C:-78/H:-133/O:-65/R:3)
rxn17924 | poly(ADP-ribose) glycohydrolase | H2O + Poly-ADP-Riboses <=> ADPribose + Oligo-ADP-Rib | EC 3.2.1.143; MetaCyc 3.2.1.143-RXN; not balanced as written (CPDFORMERROR)
rxn41840 | unnamed reaction | H2O => ADPribose | EC 3.2.1.143; dG'0 -351.8 +/- 2.0 kcal/mol (dGPredictor); MetaCyc 3.2.1.143-RXN; not balanced as written (MI:C:15/H:19/N:5/O:13/P:2|CI:-2)
rxn07021 | R06054 | H2O + 3-Deoxyoctulosonyl-lipopolysaccharide <=> KDO + LPS | EC 3.2.1.144; KEGG R06054; not balanced as written (CPDFORMERROR)